Development of Molecular Mechanisms and Their Application on Oncolytic Newcastle Disease Virus in Cancer Therapy
Development of Molecular Mechanisms and Their Application on Oncolytic Newcastle Disease Virus in Cancer Therapy. Fang Huang, et al. Front Mol Biosci. 2022;9:889403. PMC9289221, F3

NDV-induced cell death in tumor cells. NDV regulates cell death through multiple mechanisms after infection with tumor cells, including the p38/MAPK pathway, ER stress, apoptosis pathway, and autophagy pathway. STAT1, signal transducer and activator of transcription 1; ER, endoplasmic reticulum.

Candidate Homo sapiens genes, from OCR of the figure and alias matching: MAPK1, MAPK3, MAPK11, MAPK12, MAPK13, MAPK14, MAPK8, MAPK9, MAPK10, CRK, AIMP2, GRAP2, AHSA1, POLDIP2, IFNA1, CASP1, CASP2, CASP4, CASP5, CASP6, CASP8, CASP9, CASP10, CASP12, CASP14, CASP3, CASP7, STAT1, SOAT1, STAT2, STAT3, STAT4, STAT6, STAT5A, STAT5B
